L-asparagine biosynthesis in Escherichia fergusonii (strain ATCC 35469 / DSM 13698 / CCUG 18766 / IAM 14443 / JCM 21226 / LMG 7866 / NBRC 102419 / NCTC 12128 / CDC 0568-73)

Class: Amino-acid biosynthesis

Sub-pathway: L-asparagine from L-aspartate (ammonia route)
Step 1 of 1: Aspartate--ammonia ligase, gene asnA (EFER_4043), UniProt B7LK89, EC 6.3.1.1
  L-aspartate + NH4(+) + ATP = L-asparagine + AMP + diphosphate + H(+) [RHEA:11372]
  Location: Cytoplasm
  Evidence for the pathway: by sequence model
